RSL3
KEGG compound C21479
Also called: (1S,3R)-RSL3

Properties:
  Formula: C23H21ClN2O5
  Exact mass: 440.1139
  Mol weight: 440.87

Pathways:
  Ferroptosis (map04216)

Cross-references:
  PubChem: 329970431
  ChEBI: 173109
  PDB-CCD: L8X[PDBj]
